GATA6: innate immunity interactions
Curated in InnateDB. Organism: Homo sapiens.

CLDN5 interacts with GATA6 (physical association; CLDN5 dna). chromatin immunoprecipitation assay, epithelial cell, neuroblastoma cell line, PMID 24318462
GATA6 interacts with HAMP (transcriptional regulation; HAMP dna). electrophoretic mobility supershift assay, epithelial cell, hepatoma cell line, PMID 21971825; chromatin immunoprecipitation assay, epithelial cell, hepatoma cell line, PMID 21971825
OCLN interacts with GATA6 (physical association; OCLN dna). chromatin immunoprecipitation assay, epithelial cell, neuroblastoma cell line, PMID 24318462
TJP1 interacts with GATA6 (physical association; TJP1 dna). chromatin immunoprecipitation assay, epithelial cell, neuroblastoma cell line, PMID 24318462